Relations of Homo sapiens CEBPB in Comparative Toxicogenomics Database, through Pathway Commons
Pathway Commons computed the links between genes from records about chemicals. Many just mean that two genes share a chemical or a treatment in the cited papers.

CEBPB controls expression of APOB; ATG5 [PMID 19748465]; BECN1 [PMID 19748465]; CALR [PMID 30482226]; CAPN2 [PMID 34973135]; CD36 [PMID 28038998]; EDN1 [PMID 24376792]; FGF21 [PMID 34973135]; GDF15 [PMID 20110283]; HDAC3 [PMID 34973135]; KLRC3 [PMID 17395694]; PRKN [PMID 31059759]; RELA [PMID 34973135]; TRIB3 [PMID 15775988, 15781252, 18285520, 20110263, 20361218, 27526673 and 1 more].
CEBPB has its expression controlled by CAMP [PMID 19748465]; CAPN2 [PMID 34973135]; CXCL12 [PMID 17656649]; ESR2 [PMID 19059307]; INS [PMID 28628672, 33836827]; NOG [PMID 27188386]; NRAS [PMID 18444174]; RELA [PMID 34973135].
CEBPB has its state changed by ABCB1 [PMID 15112361, 21857970, 25875015]; ABCC1 [PMID 12018890, 19690170, 23052202]; ADIPOQ [PMID 17395694, 19081562]; AGL [PMID 24376792, 24700805]; AHR [PMID 8738555, 24376792]; AKR1C3 [PMID 9378980, 17395694, 19010312, 20036328, 21910479]; AKR7A2 [PMID 9378980, 21910479]; ALB [PMID 9378980, 11961005]; ALDH1A1 [PMID 16352814, 17656649, 19690170, 27793605]; ALDH1A2 [PMID 10862743, 12547725, 16166285, 16352814, 16368932, 16818722 and 6 more]; ALDH1A3 [PMID 16207763, 16352814, 16836633, 17473173, 17526768, 17656649 and 3 more]; ALOX5 [PMID 9378980, 10698703]; AOC3 [PMID 9378980, 16081681]; APP [PMID 9378980, 12192006, 24276282]; AQP7 [PMID 11972053, 16008523]; AQP9 [PMID 11972053, 15336539, 16008523, 16968895, 19100828, 19341753 and 3 more]; AS3MT [PMID 16008523, 28537708]; ATP7A [PMID 9378980, 29058724]; BMP15 [PMID 17395694, 22366471]; BMP2 [PMID 17395694, 23313114]; CAT [PMID 7491977, 9378980, 9825118, 11297530, 11641398, 18930813 and 7 more]; CGA [PMID 17395694, 19501113, 20378682, 22451503]; CGB3 [PMID 8263139, 17395694, 18191855, 19368227, 20130263, 22429990 and 2 more]; CGB5 [PMID 8263139, 17395694, 18191855, 19368227, 20130263, 22429990 and 2 more]; CGB8 [PMID 8263139, 17395694, 18191855, 19368227, 20130263, 22429990 and 2 more].
CEBPB has its state changed by COMT [PMID 15288375, 17395694]; CSF2 [PMID 9378980, 37871686]; CSF3 [PMID 19690170, 22940758]; CTSL [PMID 16008523, 23968587]; CYP19A1 [PMID 9435150, 16024248, 16030167, 16054388, 16569475, 17395694 and 4 more]; CYP1A1 [PMID 9378980, 17395694, 25061110, 31374317]; CYP1A2 [PMID 9378980, 25061110]; CYP26A1 [PMID 16352814, 17656649, 18059332, 19690170]; CYP26B1 [PMID 16352814, 17656649, 19690170, 29379198]; CYP2C19 [PMID 9714305, 17395694]; CYP2C9 [PMID 9378980, 25061110]; CYP2D6 [PMID 9378980, 25061110]; CYP2E1 [PMID 9378980, 25061110]; CYP3A4 [PMID 9378980, 25061110]; CYP4A11 [PMID 9378980, 25061110]; DCXR [PMID 9378980, 28595002]; DEK [PMID 24376792, 28558019]; ESR1 [PMID 16061840, 17395694, 24376792, 31520823]; ESRRA [PMID 17395694, 20351196]; FAM66C [PMID 24376792, 34418280]; FGF21 [PMID 15902306, 24376792]; FGF8 [PMID 17395694]; FGF9 [PMID 17395694, 22798350]; FSHB [PMID 8263139, 17028438, 17395694, 18535249, 19081562, 19501113 and 12 more]; G3BP1 [PMID 24376792, 35945655].
CEBPB has its state changed by GDF9 [PMID 17395694, 22366471]; GPX1 [PMID 8824885, 9378980]; GSTO1 [PMID 16008523, 16930657]; HCAR2 [PMID 16352814, 16386710, 17656649, 19690170]; HCAR3 [PMID 16352814, 16386710, 17656649, 19690170]; HMOX1 [PMID 16352814, 17656649, 19690170, 21660147]; HNF1B [PMID 24376792, 32623698]; HSD17B1 [PMID 16054388, 17395694, 18855374]; HSD17B12 [PMID 16166196, 17280614, 17395694, 17641292]; HSD17B2 [PMID 16054388, 17395694]; HSD17B4 [PMID 16054388, 17395694]; HSD17B7 [PMID 16054388, 17395694]; HTN3 [PMID 9378980, 18975018]; IAPP [PMID 9378980, 23793354]; IFNG [PMID 9378980, 24518246]; IGF1 [PMID 9378980, 17395694, 17656051, 19081562, 21239528, 21315524 and 6 more]; IGF2 [PMID 17395694, 24055520]; IL13 [PMID 9378980, 24518246]; IL1B [PMID 9378980, 10802230]; INS [PMID 3511099, 7956951, 8725009, 8895337, 9378980, 9589670 and 22 more]; KCND2 [PMID 24376792, 34418280]; LHB [PMID 8263139, 17395694, 19394185, 23433069]; LPL [PMID 20628023, 24376792]; MIR23B [PMID 24376792, 34418280]; NAMPT [PMID 17395694, 23315983].
CEBPB has its state changed by NAT2 [PMID 24376792]; NQO1 [PMID 9343371, 9378980, 15044633]; NR0B2 [PMID 22062806, 24376792]; NR1I2 [PMID 24204015, 24376792, 26616219]; NUPR1 [PMID 16822955, 24376792]; PKM [PMID 22574221, 24376792]; PNP [PMID 12928150, 16008523, 19248796]; PON2 [PMID 16185677, 24376792]; POR [PMID 9378980, 20561902, 21215309, 25061110, 27558805, 29058724]; PPARA [PMID 20404010, 24376792]; PPARG [PMID 16352814, 17656649, 19690170, 24376792, 32623698]; PRDX1 [PMID 9378980]; PRKCD [PMID 9378980, 25523949]; PRL [PMID 2943108, 12650681, 17395694]; PRNP [PMID 9378980, 17112476]; PTGDS [PMID 16352814, 16386710, 17656649, 19690170]; PTGS1 [PMID 16352814, 16386710, 17656649, 19690170]; RBP4 [PMID 24376792, 31228551]; RDH10 [PMID 16352814, 16982809, 17656649, 19690170]; RETN [PMID 14671216, 24376792]; RNASEL [PMID 24376792, 24651439]; SDR16C5 [PMID 16352814, 17656649, 19690170, 27793605]; SGK2 [PMID 24204015, 24376792]; SIRT6 [PMID 9378980, 36356655]; SLC22A1 [PMID 21857970, 24947867, 25875015].
CEBPB has its state changed by SLC2A1 [PMID 17064664, 19690170, 21265952, 23615963, 24376792]; SLC45A4 [PMID 9378980, 29058724]; SLC5A1 [PMID 23927891, 24376792]; SLCO1A2 [PMID 21857970, 24947867, 25875015]; SLCO1B1 [PMID 16008523, 16479312, 21857970, 24947867, 25875015]; SLCO1B3 [PMID 21857970, 24947867, 25875015]; SLCO2A1 [PMID 21857970, 24947867, 25875015]; SLCO2B1 [PMID 21857970, 24947867, 25875015]; SLCO5A1 [PMID 21857970, 24947867, 25875015]; SNCA [PMID 9378980]; SOD1 [PMID 8824885, 9378980]; SOD2 [PMID 9378980, 10464329, 11297530, 12538496, 16162655, 16910777 and 5 more]; SULT1E1 [PMID 17395694]; TGFB1 [PMID 17395694, 18635743]; TNF [PMID 7534305, 7956951, 9374527, 9378980, 10802230, 12723939 and 6 more]; VEGFA [PMID 9378980, 31162603]; YWHAZ [PMID 24376792, 35945655].
CEBPB is affected by 1-naphthyl isothiocyanate [PMID 27344345]; 1-nitropyrene [PMID 19428942]; 17beta-estradiol [PMID 15289156, 17395694, 18359623, 22217510, 23373633, 25210133 and 1 more]; 1alpha,25-dihydroxyvitamin D2 [PMID 22751936]; 2,3,7,8-tetrachlorodibenzodioxine [PMID 14505802, 14684744, 16263508, 16906519, 17035482, 17407152 and 6 more]; 2-(2-amino-3-methoxyphenyl)chromen-4-one [PMID 14729647, 28038998]; 2-bromohexadecanoic acid [PMID 30076181]; 2-methylcholine [PMID 21179406]; 3-isobutyl-1-methyl-7H-xanthine [PMID 28628672, 33836827]; 4-phenylbutyric acid [PMID 34973135]; 5-aza-2'-deoxycytidine [PMID 23300844]; 5-fluorouracil [PMID 16557594, 16584549, 34151400]; AICA ribonucleotide [PMID 28038998]; Arsenic [PMID 23108036]; Arsenic Trioxide [PMID 15894607, 19690170, 20471514, 24356939, 25424538, 26046465]; Bisphenol B [PMID 32387340]; CD437 [PMID 12958071]; Copper [PMID 20971185]; DDE [PMID 27589886]; Delta(9)-tetrahydrocannabinol [PMID 32103029]; Glucose [PMID 24376792]; Honokiol [PMID 34973135]; Indeno[1,2,3-cd]pyrene [PMID 32251684]; Iodine aqueous [PMID 29673971]; L-BMAA [PMID 29098664].
CEBPB is affected by L-methionine [PMID 25712622]; L-serine [PMID 29098664]; LY294002 [PMID 25712622]; MeIQx [PMID 23208499]; N(alpha)-methyl-L-tryptophan [PMID 22595364, 31054353]; N-benzyloxycarbonyl-L-leucyl-L-leucyl-L-leucinal [PMID 11779194]; N-methyl-4-phenylpyridinium [PMID 24810058]; Nicotine [PMID 18805435]; PhIP [PMID 23208499]; S-(1,2-dichlorovinyl)-L-cysteine [PMID 33725128, 36576512]; SB 203580 [PMID 16355272, 24376792]; SB-202190 [PMID 14729647]; SC560 [PMID 14633654]; Silver [PMID 26014281, 27131904]; Tetramethylthiourea [PMID 9378980]; U0126 [PMID 24376792]; Vincristine [PMID 16001973]; Vitamin D metabolite [PMID 33836827]; acetylsalicylic acid [PMID 20921925]; acrylamide [PMID 32763439]; actinomycin D [PMID 16001973]; aflatoxin B1 [PMID 32234424]; all-trans-retinoic acid [PMID 14568882, 15498508, 15894607, 16352814, 16608438, 17218384 and 6 more]; amiodarone [PMID 19774075, 25580480]; anthra[1,9-cd]pyrazol-6(2H)-one [PMID 14729647, 24376792].
CEBPB is affected by antimycin A [PMID 33512557]; aripiprazole [PMID 31476115]; aristolochic acid A [PMID 33212167]; arsenite(3-) [PMID 16008523]; atrazine [PMID 22378314]; azaspiracid [PMID 28939011]; azoxystrobin [PMID 33512557]; beauvericin [PMID 31100301]; benzo[a]pyrene [PMID 22228805, 24356939, 27195522, 27901495, 32234424, 32717239]; benzo[a]pyrene diol epoxide I [PMID 19150397, 20018196]; berberine [PMID 28038998]; betulinic acid [PMID 30482226]; bis(2-ethylhexyl) phthalate [PMID 31163220]; bisphenol A [PMID 18359623, 21786754, 24418828, 25181051, 26063408, 26364221 and 9 more]; bisphenol F [PMID 28628672]; bortezomib [PMID 20471514, 30482226]; caffeine [PMID 35688186]; calcitriol [PMID 14729647, 16002434, 19748465, 22751936]; cannabidiol [PMID 30742662, 33244087]; capsaicin [PMID 20110283]; carbamazepine [PMID 24752500, 25979313]; carboxy-PTIO [PMID 30482226]; carmustine [PMID 15980968]; chloropicrin [PMID 26352163]; chloroquine [PMID 30482226].
CEBPB is affected by choline [PMID 25712622]; cisplatin [PMID 21858171, 23300844, 27594783]; cobalt dichloride [PMID 22941251, 24612858, 29673971]; copper(II) sulfate [PMID 19549813]; cortisol [PMID 30528684]; crocidolite asbestos [PMID 8969274, 9378980]; cyclophosphamide [PMID 24356939]; cyclosporin A [PMID 20106945, 21632981, 25562108]; deguelin [PMID 33512557]; deoxycholic acid [PMID 18444174]; dexamethasone [PMID 28628672, 33836827]; diclofenac [PMID 19022234, 24752500]; diethylstilbestrol [PMID 15289156, 19371625, 21041162]; dimethylarsinous acid [PMID 16507463, 23487506]; dinophysistoxin 1 [PMID 28939011]; dioxygen [PMID 26516004]; diuron [PMID 35967413]; dorsomorphin [PMID 27188386]; doxorubicin [PMID 16001973, 25896364, 30482226]; enniatin [PMID 31100301]; entinostat [PMID 26272509, 27188386]; ethyl methanesulfonate [PMID 23649840]; fenpyroximate [PMID 33512557]; folic acid [PMID 24657277]; formaldehyde [PMID 23649840].
CEBPB is affected by gemcitabine [PMID 17039268]; gemfibrozil [PMID 12244038]; genistein [PMID 15289156, 19371625, 24361872]; geraniol [PMID 27683099]; hexachlorocyclohexane [PMID 24356939]; hydrogen peroxide [PMID 9378980, 20044591]; imatinib methanesulfonate [PMID 21935477]; indometacin [PMID 28628672]; iron dichloride [PMID 35984750]; iron(2+) sulfate (anhydrous) [PMID 19428942]; lactacystin [PMID 11779194]; lead(0) [PMID 22313790]; leflunomide [PMID 24136188, 28988120]; lipopolysaccharide [PMID 11779202, 21192080, 21911040, 34952004]; mercury dibromide [PMID 26272509, 27188386]; methotrexate [PMID 24449571, 24657277]; methyl methanesulfonate [PMID 23649840]; methylmercury chloride [PMID 23179753, 23458150, 26272509, 27188386, 28001369, 34089799]; mifepristone [PMID 30528684]; mono(2-ethylhexyl) phthalate [PMID 25543134, 36695872]; nickel atom [PMID 35623502]; nickel dichloride [PMID 17312168, 24612858]; niclosamide [PMID 36318118]; nitroprusside [PMID 30482226]; norethisterone acetate [PMID 22217510].
CEBPB is affected by ochratoxin A [PMID 19287073, 23358140, 24356939]; okadaic acid [PMID 28939011]; ozone [PMID 9124608, 16819095, 26342085, 31476115, 35430440]; p-chloromercuribenzoic acid [PMID 26272509, 27188386]; panobinostat [PMID 26272509, 27188386]; paraquat [PMID 12595580, 21463325, 23613995]; pentane [PMID 33064461]; phenylmercury acetate [PMID 26272509, 27188386]; phorbol 13-acetate 12-myristate [PMID 33268675]; picene [PMID 32251684]; pinostrobin [PMID 37777166]; piroxicam [PMID 21858171]; pyrimidifen [PMID 33512557]; pyrrolidine dithiocarbamate [PMID 9359698]; quercetin [PMID 11779194, 21857970, 25712622, 25875015]; raloxifene hydrochloride [PMID 14699072, 16497877, 19059307]; reactive oxygen species [PMID 25800948]; rotenone [PMID 23186747, 29955902, 32115830]; silicon dioxide [PMID 19073995, 19428942, 25895662, 28425640]; sodium arsenite [PMID 14523996, 34032870]; sulindac sulfide [PMID 12734198, 16184548]; sunitinib [PMID 31533062]; tamibarotene [PMID 15498508]; tamoxifen [PMID 14699072, 15604281, 19059307, 20937368, 25123088]; tanespimycin [PMID 33609515].
CEBPB is affected by tebufenpyrad [PMID 33512557]; tert-butyl hydroperoxide [PMID 15336504]; thapsigargin [PMID 22378314, 25616597, 29453283]; thifluzamide [PMID 33512557]; trichostatin A [PMID 21911040, 24935251, 26272509, 27188386]; triclosan [PMID 30510588]; troglitazone [PMID 12732648, 19140230, 21515302, 21877759]; tunicamycin [PMID 22378314, 29453283, 33545341, 36586010]; urethane [PMID 28818685]; ursodeoxycholic acid [PMID 18444174]; valproic acid [PMID 23179753, 24383497, 26272509, 27188386, 28001369, 29154799 and 2 more]; zearalenone [PMID 25424538]; zoledronic acid [PMID 24714768].
CEBPB is in a complex with ATF3 [PMID 14681455, 23661758, 28186491, 32922364]; CALR; CXCL12; CXCL8; DAXX; DDIT4; EDN1; ESR1 [PMID 18852215]; GDF15; GSK3B; IL4; IL6; LCMT2; NR1I2; PPARG; PTGS2; SPI1.